Organism: Ralstonia pickettii 12J
Source: RegPrecise 3
Regulator type: Transcription factor
Regulation mode: repressor
Size: 3 genes in 2 operons
Method: comparative genomics reconstruction; positions are relative to the first gene's start codon

Regulated operons:
Operon rpoH
  Site: TTAGCACTCATCCGGTTGGAGTGCTAA at -70 (score 7.6)
  rpoH (Rpic_0230): Heat shock response RNA polymerase sigma factor RpoH (Sigma 32)
Operon groS-groL
  Site: TTAGCACTCGCCGGGCAGGAGTGCTAA at -118 (score 7.6)
  groS (Rpic_0578): Heat shock protein 60 family co-chaperone GroES
  groL (Rpic_0579): Heat shock protein 60 family chaperone GroEL

Regulon: HrcA regulon
Biological process: Heat shock response
Effector: Heat shock
Regulator family: HrcA
Regulator locus tag: Rpic_2886
Regulog: HrcA - Ralstonia
